C1x-C2b:*-*:C1x+C1z-C1b+C2c; C1y-C2b:C1z-*:C1x+C1z-C1b+C2c; C1y-C2c:*-*:C1a+C1x+C1z-C1a+C1b+C2b; C1z-C2b:C1z+O1a-*+*:C1b+C1y-C1b+C2c; C1z-C2c:C1y-*:C1a+C1a+C1x-C1a+C1a+C2b; C1z-C2c:C1z-*:C1a+C1x+C1y-C1a+C1b+C2b
KEGG reaction class RC03502 (atom-type changes at the reaction centre, the different atoms and the matched atoms)

Substrate-product pairs
Geranylgeranyl diphosphate / Peregrinol diphosphate

Reactions
Peregrinol diphosphate <=> Geranylgeranyl diphosphate + H2O (R11821)
